Category: Virion
Organism: Homo sapiens
Source: UniProt keyword, keyword

Members (22):
113, ERV3-1, ERVFC1, ERVFC1-1, ERVFRD-1, ERVK-18, ERVK-19, ERVK-21, ERVK-24, ERVK-25, ERVK-5, ERVK-6, ERVK-7, ERVK-8, ERVK-9, ERVK11-1, ERVK13-1, ERVW-1, HERVK, PPIB, Q9N2J8, Q9N2K0